Organism: Synechococcus sp. (strain RCC307)

Sub-pathway: dimethylallyl diphosphate from (2E)-4-hydroxy-3-methylbutenyl diphosphate
Step 1 of 1: 4-hydroxy-3-methylbut-2-enyl diphosphate reductase, gene ispH (SynRCC307_2319), UniProt A5GWG3, EC 1.17.7.4
  isopentenyl diphosphate + 2 oxidized [2Fe-2S]-[ferredoxin] + H2O = (2E)-4-hydroxy-3-methylbut-2-enyl diphosphate + 2 reduced [2Fe-2S]-[ferredoxin] + 2 H(+) [RHEA:24488]
  dimethylallyl diphosphate + 2 oxidized [2Fe-2S]-[ferredoxin] + H2O = (2E)-4-hydroxy-3-methylbut-2-enyl diphosphate + 2 reduced [2Fe-2S]-[ferredoxin] + 2 H(+) [RHEA:24825]
  Cofactors: [4Fe-4S] cluster
  Evidence for the pathway: by sequence model

Pathway: dimethylallyl diphosphate biosynthesis (isoprenoid biosynthesis) in Synechococcus sp. (strain RCC307).
